Reaction: H(+) + 2-aminomalonate semialdehyde + NADPH = NADP(+) + D-serine
Mass and charge balanced.

The same reaction in each source database:
- BiGG: 2-Aminomalonate semialdehyde + H+ + Nicotinamide adenine dinucleotide phosphate - reduced = Nicotinamide adenine dinucleotide phosphate + D-Serine
- Rhea: D-serine + NADP(+) = 2-aminomalonate semialdehyde + NADPH + H(+)
- ModelSEED: NADP + D-Serine = NADPH + H+ + 2-Aminomalonate semialdehyde

Names: D-serine dehydrogenase; DSERDHr

Source identifiers: BiGG DSERDHr, Rhea 30107, ModelSEED rxn08371
MetaNetX MNXR97797
